Possible mechanism of anti-inflammatory effect of OEA on colitis
Oleoylethanolamide Ameliorates Dextran Sulfate Sodium-Induced Colitis in Rats. Shinsuke Otagiri, et al. Front Pharmacol. 2020;11:1277. PMC7457075, F7

The possible mechanism of anti-inflammatory effect of OEA on colitis. PPAR-α is highly expressed in intestinal epithelial cells and macrophages. OEA inhibits phosphorylation of IκBα and p65, and suppresses the activation of the NF-κB signaling pathway, resulting in the reduction of the expression of IL-8 and IL-1β in epithelial cells. IL-8 reduction leads to suppression of neutrophil infiltration, and IL-1β reduction leads to suppression of inflammatory reaction in the colon.

Automatic matches of the figure's words to Homo sapiens gene names (unchecked): PPARA, TRAF2, IL1B
